Bifunctional protein glmU (glmU, PA5552); also called UDP-N-acetylglucosamine pyrophosphorylase, N-acetylglucosamine-1-phosphate uridyltransferase, Glucosamine-1-phosphate N-acetyltransferase

Organism: Pseudomonas aeruginosa PAO1
Location: Cytoplasm
General function: Involved in magnesium ion binding
Specific function: Catalyzes the last two sequential reactions in the de novo biosynthetic pathway for UDP-GlcNAc. Responsible for the acetylation of Glc-N-1-P to give GlcNAc-1-P and for the uridyl transfer from UTP to GlcNAc-1-P which produces UDP-GlcNAc

Reactions:
Acetyl-CoA + alpha-D-Glucosamine 1-phosphate <=> Coenzyme A + Glucosamine-1P
Glucosamine-1P + Acetyl-CoA => N-Acetyl-glucosamine 1-phosphate + Coenzyme A + Hydrogen ion
N-acetyl-α-D-glucosamine 1-phosphate + UTP + H+ => UDP-N-acetyl-α-D-glucosamine + diphosphate

Metabolites:
Acetyl-CoA; alpha-D-Glucosamine 1-phosphate; beta-D-Fructose 2-phosphate; Coenzyme A; Glucosamine-1P; Hydrogen ion; N-Acetyl-glucosamine 1-phosphate; Pyrophosphate; Uridine diphosphate-N-acetylglucosamine; Uridine triphosphate

Gene Ontology:
Component: cell part; cytoplasm; intracellular part
Function: acetyltransferase activity; acyltransferase activity; binding; catalytic activity; cation binding; glucosamine-1-phosphate N-acetyltransferase activity; ion binding; magnesium ion binding; metal ion binding; N-acetyltransferase activity; nucleotidyltransferase activity; transferase activity; transferase activity, transferring acyl groups; transferase activity, transferring acyl groups other than amino-acyl groups; transferase activity, transferring phosphorus-containing groups; UDP-N-acetylglucosamine diphosphorylase activity; uridylyltransferase activity
Process: aminoglycan metabolic process; anatomical structure morphogenesis; biosynthetic process; carbohydrate metabolic process; cell morphogenesis; cellular component morphogenesis; developmental process; glycosaminoglycan metabolic process; lipid biosynthetic process; lipid metabolic process; lipopolysaccharide biosynthetic process; metabolic process; peptidoglycan biosynthetic process; peptidoglycan metabolic process; polysaccharide metabolic process; primary metabolic process